Regulon: MIG1 regulon
Organism: Candida albicans SC5314
Source: YEASTRACT+ (part 1 of 5)
Targets: 5328 genes: 0 with DNA binding evidence, 5328 with expression evidence, 0 with both
Sign: positive means that the factor raises the gene's expression
Systematic name: C5_02940C_A
Product: transcription factor

RNA-seq - wt vs TF mutant (indirect evidence; PMID 28877970). Strain SC5314. Condition: YPM growth, 37.C. Genes positively regulated (8):
C3_05660C_A, CDC13, DDC1, PHO13, SLD5, CR_01860W_A, C1_00050C_A, CR_01850C_A

RNA-seq - wt vs TF mutant (indirect evidence; PMID 28877970). Strain SC5314. Condition: YPD growth, 37.C. Genes negatively regulated (1):
C2_08300C_A

RT-PCR - wt vs TF mutant (indirect evidence; PMID 29154829). Strain SN250. Condition: Control, YPD, 30.C. Genes negatively regulated (3):
HGT12, HGT17, HGT2

NanoString wt vs TF mutant (indirect evidence; PMID 31961865). Strain SN152. Condition: YPG growth at 37.C. Genes negatively regulated (26):
ADH2, ADR1, MIG2, SAK1, CAN2, CTN3, ENO1, FBP1, FOX2, GAL1, GAL10, GAL4, HGT1, HGT10, HGT16, HGT2, ICL1, JEN2, MAL31, MIG1, MLS1, PCK1, PXP2, SNF1, SUT1,
TRY4

RNA-seq - wt vs TF mutant (indirect evidence; PMID 31961865). Strain SN152. Condition: YPD growth, 37.C. Genes positively regulated (4):
BMT4, C4_04200C_A, C5_04010C_A, C6_00230W_A

RNA-seq - wt vs TF mutant (indirect evidence; PMID 31961865). Strain SN152. Condition: YPD growth, 37.C. Genes negatively regulated (7):
MNN45, C2_08300C_A, C4_04540C_A, C2_09120C_A, C3_07870W_A, C1_06140C_A, C5_02960C_A

RNA-seq analysis - WT vs TF Deletion (indirect evidence; PMID 28877970). Strain SC5314. Condition: Grown in YPD media at 37 °C in a shaking incubator at 150 rpm. Stock cultures were preserved in 35% glycerol and maintained at −80 °C. Butyric acid  was added to freshly relaunched overnight cultures, diluted down to an optical density at 600 nm of 0.1. Transcription factor gene deletion. Genes negatively regulated (497):
AAF1, AAP1, ACH1, ACS1, ADA2, ADH2, ADH3, ADH5, AFG1, AGA1, ALD5, ALD6, ALS1, ALT1, ANT1, APR1, ARC15, ARG1, ARG11, ARG5,6, ARG8, ARG83, ARO9, ASE1, ASM3,
ATP1, ATP14, ATP17, ATP18, ATP2, ATP3, ATP4, ATP5, ATP7, AYR2, BAT22, BGL2, BLP1, BMT1, BUB2, C1_00190C_A, C1_00200C_A, C1_00210C_A, C1_00410C_A, C1_00630W_A, C1_01210W_A, C1_01220C_A, C1_01490W_A, C1_01840C_A, C1_01930W_A,
C1_02270C_A, C1_02320C_A, C1_02890C_A, C1_03470C_A, C1_03620C_A, C1_03870C_A, IFD1, C1_04110W_A, C1_04180W_A, C1_04360C_A, C1_04460C_A, C1_04470C_A, C1_04980C_A, C1_05920W_A, C1_06250W_A, C1_06320W_A, C1_06920C_A, C1_07010W_A, C1_07160C_A, C1_07220W_A, C1_07360W_A, C1_07490C_A, C1_08730W_A, C1_08770W_A, C1_09240C_A,
C1_09310C_A, C1_09340C_A, C1_09440W_A, C1_09980C_A, C1_10140C_A, C1_10240C_A, C1_10280C_A, C1_10340W_A, C1_10520W_A, C1_11320C_A, C1_11760C_A, C1_11950W_A, C1_12140W_A, C1_12880C_A, C1_13250W_A, ZMS1, C1_14020W_A, C2_00630C_A, C2_00690W_A, C2_01060C_A, C2_01310W_A, C2_01450C_A, C2_01750C_A, C2_01870C_A, C2_02570W_A,
C2_02580W_A, SDH8, C2_02910W_A, C2_03210W_A, C2_04100W_A, C2_04170C_A, C2_04180C_A, C2_04480W_A, C2_04490W_A, C2_05130W_A, C2_05770W_A, C2_06120C_A, C2_06440C_A, C2_06630C_A, C2_08260W_A, C2_08330W_A, C2_09070C_A, C2_09100C_A, C2_09290W_A, C2_09570C_A, C2_09650W_A, C2_10070W_A, C2_10320C_A, C2_10730W_A, C3_00210C_A,
C3_00230C_A, C3_01020W_A, C3_01060W_A, C3_01100W_A, C3_01130C_A, C3_02750W_A, C3_03370C_A, C3_03410C_A, C3_03470W_A, C3_03760W_A, C3_04630W_A, C3_04840C_A, C3_06410C_A, C3_07070C_A, C3_07120W_A, DRS2, EVP1, C3_07820W_A, C4_00060W_A, C4_00250W_A, C4_00330C_A, C4_01840C_A, C4_01860C_A, C4_02210W_A, HQD2,
C4_02930W_A, C4_03190W_A, CPD2, AIF1, C4_03810W_A, C4_03830W_A, C4_04250W_A, C4_04380C_A, C4_04860W_A, C4_05230C_A, C4_05730W_A, C4_05870C_A, NUM11, C4_06140C_A, C5_02560C_A, C5_02660C_A, C5_03170C_A, C5_03710C_A, C5_03780C_A, C5_03800W_A, C5_03930C_A, C5_03950W_A, C5_04140W_A, C5_04380C_A, C6_00270W_A,
C6_00490W_A, C6_00930C_A, C6_00940C_A, C6_01450C_A, C6_01550C_A, C6_02210W_A, C6_02490C_A, C6_02660C_A, C6_02980C_A, C6_03070C_A, C6_03130W_A, C6_03260W_A, C6_04100W_A, C6_04420W_A, C7_00140C_A, C7_00150W_A, C7_00430W_A, C7_00490C_A, C7_00500W_A, GDA100, C7_01270C_A, SPC72, C7_01910C_A, C7_02160W_A, C7_02290W_A,
C7_02920W_A, C7_03560W_A, C7_03820C_A, C7_03850W_A, C7_04210C_A, CAS5, CAT2, CCC2, CDA2, CDC47, CDC5, CDC54, CDR1, CFL1, CFL4, CFL5, CHO2, CHS1, CHT2, CIT1, CLA4, CLN3, COI1, COX13, COX9,
CPA1, CPA2, CPH2, CRC1, CR_00290W_A, CR_00310C_A, CR_00660W_A, CR_01020C_A, CR_01220W_A, FRK1, CR_02500W_A, CR_03530W_A, CR_03580C_A, CR_04500C_A, CR_04560C_A, CR_04850C_A, CR_04860C_A, CR_04870C_A, CR_05200C_A, CR_05480W_A, CR_05750W_A, CR_05860W_A, CR_06070W_A, CR_07140C_A, CR_07220C_A,
CR_07250C_A, CR_07370W_A, CR_07500W_A, CR_08920W_A, CR_09050C_A, CR_09100C_A, CR_09110C_A, CR_09190C_A, CR_09560C_A, GNP2, CSA1, CSA2, CSR1, CTN1, CTN3, CTR1, CWH8, CYS3, DAL1, DBF2, DBP3, DDR48, DIP5, DLD1, DOG1,
DPM1, DPM3, DUN1, ECI1, ECM33, ECM331, ECM42, EFG1, EHD3, ERG10, ESC4, EXO1, EXO84, FAA2, FAA2-1, FAA2-3, FBP1, FDH1, FET31, FGR13, FGR22, FGR6-3, FMO2, FMP45, FOX2,
FOX3, FRE10, FRE7, FRE9, FRP1, FRP2, FTH1, FTR1, FUM12, GAL1, GAL10, GAL7, GCA1, GCA2, GDH2, GIN1, GIT1, GLG2, GRE3, GTT11, GTT13, GUK1, GUT1, GUT2, HAC1,
HAP2, HAP3, HAP43, HCM1, HEM1, HGT1, HGT10, HGT12, HGT13, HGT16, HGT17, HGT18, HGT19, HGT2, HGT6, HHF1, HHF22, HHT2, HIP1, HMX1, HNM1, HPD1, HRQ2, HSP31, HTA3,
HXT5, HYR1, ICL1, IDP2, IFD3, IFD6, IFG3, IFH1, IMG2, INO2, IQG1, ISU1, JEN2, KGD1, KIN3, KIP2, LAP3, LSC1, LSC2, LYS12, MCD1, MCM3, MDH1, MDH1-1, MDM34,
MET10, MET14, MET15, MET3, MET4, MET6, MEU1, MIT1, MLC1, MLS1, MNN11, MNN13, MP65, MSH6, MTS1, MXR1, NAG3, NHP6A, NOG1, NRM1, OPI3, OPT6, PCK1, PCL1, PDC12,
PDK2, PEA2, PET9, PGA1, PGA10, PGA15, PGA56, PGA58, PGA59, PGA7, PHO112, PHO113, PHO87, PHR1, PHR2, PLB3, PLB5, PLC2, POL30, POR1, POT1, POX1-3, PPT1, PRC2, PRI2,
PRO3, PRX1, PST1, PST2, PUT1, PUT2, PUT4, PXP2, RBE1, RBR1, RBR2, RBT5, RDH54, REG1, RFC4, RGS2, RIM1, RKI1, RNR1, RSN1, SAC7, SAM2, SAP99, SAR1, SDS24,
SEF1, SEO1, SFC1, SFL1, SGS1, SIP5, SMC1, SMC3, SMT3, SOD3, SOD4, SPC98, SPS20, STD1, SUL2, SUN41, TAL1, TES15, TFS1, THI20, TIF11, TOS1, TRP99, TRY4, TRY5,
TSA1, TSA1B, TUB4, UBI4, UGA11, UME6, WSC2, YHB5, YHM2, YMC2, YOX1, YVC1, ZCF15, ZCF20, ZCF23, ZCF25, ZCF35, ZCF4, ZCF5, ZCF6, ZFU2, tL(CAA)4

RNA-seq analysis - WT vs TF Deletion (indirect evidence; PMID 28877970). Strain SC5314. Condition: Grown in YPD media at 37 °C in a shaking incubator at 150 rpm. Stock cultures were preserved in 35% glycerol and maintained at −80 °C. Acetic acid was added to freshly relaunched overnight cultures, diluted down to an optical density at 600 nm of 0.1. Transcription factor gene deletion. Genes negatively regulated (1945):
AAF1, AAH1, AAP1, ABC1, ABP140, ACO2, ADE1, ADE12, ADE13, ADE2, ADE4, ADE5,7, ADE6, ADE8, ADH3, AFG1, VIP1, AGA1, AGP3, AIP2, ALD5, ALD6, ALG1, ALG11, ALK6,
ALK8, ALO1, ALP1, ALR1, ALS1, ALS2, ALS4, ALS5, ALS6, ALS9, ALT1, AMO1, ANT1, AOX1, AOX2, APN2, APR1, APS3, APT1, AQY1, ARD, ARE2, ARG1, ARG11, ARG2,
ARG3, ARG4, ARG5,6, ARG8, ARO1, ARO2, ARO3, ARO4, ARO8, ARO9, ARR3, ARX1, ASG1, ASN1, ASR3, ATF1, ATG1, ATG15, ATG9, ATM1, ATO6, ATO7, ATS1, ATX1, AUT7,
AVT4, AXL2, BAT21, BAT22, BIO2, BIO32, BLM3, BLP1, BMS1, BMT1, BMT3, BRF1, BRN1, BUD14, BUD16, BUD21, BUD22, BUD23, BUD31, BUD5, BUL1, BUL4, C1_00160C_A, C1_00190C_A, C1_00200C_A,
C1_00270W_A, C1_00310W_A, C1_00410C_A, C1_00470C_A, C1_00520W_A, C1_00540C_A, C1_00830W_A, C1_01040W_A, KRP1, C1_01090C_A, C1_01150C_A, C1_01160C_A, C1_01210W_A, C1_01220C_A, C1_01340C_A, C1_01470W_A, C1_01490W_A, C1_01510W_A, C1_01530C_A, C1_01610C_A, C1_01620C_A, C1_01630W_A, C1_01720C_A, C1_01750W_A, C1_01840C_A,
C1_01850C_A, C1_01910W_A, C1_01930W_A, C1_02040C_A, C1_02090C_A, C1_02450C_A, C1_02730W_A, C1_02800W_A, C1_02890C_A, C1_02900C_A, C1_02940C_A, C1_02970W_A, C1_03040W_A, C1_03120W_A, C1_03260W_A, C1_03370W_A, C1_03470C_A, C1_03620C_A, C1_03660W_A, C1_03750W_A, C1_03790C_A, C1_03830C_A, C1_03840W_A, C1_03870C_A, C1_03990W_A,
IFD1, C1_04040C_A, C1_04180W_A, C1_04270C_A, C1_04350C_A, C1_04460C_A, C1_04490W_A, C1_04510W_A, C1_04710C_A, C1_04720W_A, C1_04800C_A, C1_04820C_A, C1_04840C_A, C1_04850C_A, C1_04940C_A, C1_05210C_A, C1_05220C_A, C1_05230W_A, C1_05330C_A, C1_05360C_A, C1_05380C_A, C1_05440C_A, C1_05520W_A, C1_05540C_A, C1_05630C_A,
C1_05650W_A, C1_05690C_A, C1_05790W_A, C1_05830W_A, C1_05900W_A, C1_05920W_A, SKY1, C1_06160W_A, C1_06250W_A, C1_06340W_A, C1_06380C_A, C1_06430C_A, C1_06440C_A, C1_06540C_A, C1_06620C_A, C1_06630W_A, C1_06640C_A, C1_06660W_A, C1_06760C_A, C1_06800W_A, C1_06820W_A, C1_06860W_A, C1_06870C_A, C1_06910C_A, C1_06920C_A,
C1_06980C_A, C1_07060C_A, RTT102, C1_07090C_A, C1_07130C_A, C1_07150W_A, C1_07160C_A, C1_07220W_A, C1_07390W_A, C1_07450W_A, C1_07530W_A, C1_07640C_A, C1_07660W_A, C1_07790C_A, C1_07950C_A, C1_07960W_A, C1_07980C_A, C1_08490W_A, C1_08530W_A, C1_08610C_A, C1_08630W_A, C1_08710W_A, C1_08730W_A, C1_08770W_A, C1_08780W_A,
C1_08840W_A, C1_08900W_A, C1_08960W_A, C1_08970W_A, C1_09000W_A, C1_09040C_A, C1_09110W_A, C1_09300C_A, C1_09310C_A, C1_09320C_A, C1_09330W_A, C1_09390W_A, C1_09540W_A, C1_09550W_A, C1_09570W_A, C1_09710C_A, C1_09750W_A, C1_09790C_A, C1_09840C_A, HNV1, C1_10060C_A, C1_10170W_A, C1_10250C_A, C1_10280C_A, C1_10310W_A,
C1_10340W_A, C1_10420C_A, C1_10570C_A, C1_10620W_A, C1_10630C_A, C1_10810W_A, C1_10880W_A, C1_10950C_A, C1_10970W_A, C1_11000C_A, C1_11050W_A, C1_11080W_A, C1_11140W_A, C1_11160C_A, C1_11260C_A, C1_11370C_A, C1_11410C_A, C1_11430W_A, C1_11510C_A, C1_11530C_A, C1_11560C_A, C1_11580W_A, C1_11610C_A, C1_11690W_A, C1_11850W_A,
C1_11880W_A, C1_11950W_A, POM1, C1_12140W_A, C1_12350W_A, C1_12370W_A, C1_12440W_A, C1_12470W_A, C1_12480W_A, C1_12570C_A, C1_12630C_A, C1_12680W_A, C1_12750C_A, C1_12760W_A, C1_12800W_A, C1_12820C_A, C1_12910W_A, C1_12930C_A, C1_12980W_A, C1_12990W_A, C1_13000W_A, C1_13030C_A, C1_13100W_A, C1_13130C_A, C1_13370W_A,
C1_13380W_A, C1_13430C_A, C1_13720W_A, C1_13810W_A, C1_13820C_A, C1_14020W_A, C1_14030W_A, C1_14050C_A, C1_14080W_A, C1_14180W_A, C1_14190C_A, C1_14270W_A, C1_14330W_A, AEP3, LSM5, C1_14480W_A, C1_14630C_A, HMA1, C2_00180C_A, C2_00280C_A, C2_00350W_A, C2_00390C_A, C2_00410C_A, C2_00540W_A, C2_00620C_A,
C2_00690W_A, C2_00760C_A, C2_00790C_A, C2_00820W_A, C2_00840W_A, C2_00860C_A, C2_01050W_A, C2_01060C_A, C2_01070W_A, C2_01190C_A, C2_01240C_A, C2_01250W_A, NRI1, C2_01450C_A, C2_01630W_A, C2_01680C_A, C2_01870C_A, C2_02080W_A, C2_02110C_A, C2_02120W_A, C2_02150C_A, C2_02230C_A, C2_02360C_A, C2_02420C_A, C2_02490C_A,
C2_02530W_A, C2_02540W_A, C2_02550C_A, C2_02580W_A, C2_02630W_A, C2_02650C_A, C2_02700C_A, C2_02710C_A, ECS3, C2_02750C_A, C2_02790C_A, C2_02820C_A, ERI1, C2_02910W_A, C2_02920W_A, C2_03000C_A, C2_03110W_A, C2_03130W_A, C2_03140C_A, C2_03170W_A, C2_03210W_A, C2_03290W_A, C2_03450W_A, C2_03500W_A, C2_03560C_A,
MNN41, C2_03760C_A, SMX2, C2_04080W_A, C2_04090W_A, C2_04120C_A, C2_04180C_A, C2_04400W_A, C2_04450W_A, C2_04480W_A, C2_04570W_A, C2_04670W_A, C2_04700C_A, C2_04820W_A, C2_04830W_A, C2_05050C_A, C2_05060C_A, C2_05080C_A, C2_05160C_A, C2_05270W_A, C2_05380W_A, C2_05480C_A, C2_05490W_A, C2_05520W_A, C2_05600W_A,
C2_05750W_A, C2_05830C_A, C2_05840W_A, C2_05860C_A, C2_05900W_A, C2_05960C_A, C2_05980C_A, C2_05990C_A, C2_06200C_A, C2_06350C_A, C2_06440C_A, C2_06480W_A, C2_06520C_A, C2_06530W_A, C2_06560W_A, C2_06630C_A, C2_06660W_A, C2_06780C_A, C2_06790W_A, C2_06800C_A, C2_06850W_A, C2_06930C_A, C2_06980W_A, C2_06990W_A, C2_07000W_A,
C2_07020C_A, C2_07040W_A, ZTA1, C2_07080C_A, C2_07240C_A, C2_07250C_A, C2_07360W_A, C2_07410W_A, C2_07430C_A, NAM8, C2_07580W_A, C2_07610C_A, C2_07760W_A, C2_07790C_A, C2_07800W_A, C2_07860W_A, C2_07870C_A, C2_07920W_A, C2_08090W_A, C2_08100W_A, C2_08180C_A, C2_08200W_A, C2_08260W_A, C2_08330W_A, C2_08390W_A,
C2_08420W_A, C2_08510W_A, C2_08530C_A, C2_08830W_A, C2_08840W_A, FPK1, IRF1, C2_08900W_A, C2_09070C_A, C2_09160W_A, C2_09280C_A, C2_09310C_A, PPR11, C2_09500W_A, C2_09510C_A, C2_09590C_A, C2_09600C_A, C2_09660W_A, C2_09850C_A, C2_09880C_A, C2_09920W_A, C2_10070W_A, PPR7, ECS1, C2_10170C_A,
MET32, MIG2, C2_10600W_A, C2_10650W_A, C2_10730W_A, C2_10740C_A, C2_10800W_A, C2_10810W_A, C3_00190W_A, C3_00210C_A, C3_00230C_A, C3_00300W_A, C3_00310C_A, C3_00360W_A, C3_00410C_A, C3_00420W_A, C3_00510W_A, C3_00570C_A, C3_00590W_A, C3_00620C_A, C3_00640W_A, C3_00660W_A, C3_00840C_A, C3_01130C_A, C3_01150C_A,
C3_01180C_A, C3_01280W_A, C3_01310W_A, C3_01420C_A, C3_01430W_A, C3_01560W_A, C3_01620W_A, C3_01640C_A, C3_01660W_A, C3_01670W_A, SCM3, C3_01780C_A, C3_01900C_A, C3_02020W_A, C3_02040C_A, C3_02060W_A, C3_02070C_A, C3_02180C_A, C3_02210C_A, C3_02330C_A, C3_02350W_A, C3_02630C_A, C3_02660W_A, C3_02670W_A, C3_02750W_A,
C3_02840W_A, C3_02850C_A, C3_02870C_A, C3_02880W_A, C3_02900W_A, C3_03070W_A, C3_03110W_A, C3_03130C_A, C3_03210W_A, C3_03310C_A, C3_03330C_A, C3_03370C_A, C3_03460C_A, C3_03470W_A, C3_03570C_A, C3_03670W_A, C3_03690W_A, C3_03740W_A, C3_03760W_A, C3_03820C_A, C3_03920W_A, C3_03980C_A, C3_04120C_A, C3_04150W_A, C3_04170W_A,
C3_04260W_A, C3_04330C_A, C3_04350C_A, C3_04370C_A, SNU13, C3_04450C_A, C3_04510W_A, C3_04720C_A, C3_04730C_A, C3_04750W_A, C3_04840C_A, C3_05110W_A, C3_05140C_A, C3_05160C_A, C3_05250C_A, C3_05290C_A, C3_05380W_A, C3_05440C_A, C3_05450C_A, C3_05460W_A, C3_05540C_A, C3_05640W_A, C3_05750C_A, C3_05800W_A, C3_05860C_A,
C3_05900W_A, C3_05950W_A, C3_06040W_A, C3_06110C_A, C3_06140W_A, C3_06160C_A, C3_06270C_A, C3_06370C_A, C3_06390W_A, C3_06420C_A, C3_06530W_A, C3_06560W_A, C3_06700C_A, C3_06760W_A, C3_06830C_A, C3_07070C_A, C3_07120W_A, C3_07240W_A, C3_07290W_A, C3_07370W_A, C3_07390C_A, C3_07400W_A, C3_07430W_A, EVP1, PRP19,
C3_07540C_A, C3_07550C_A, C3_07590W_A, C3_07600W_A, C3_07650C_A, RAD4, C3_07670W_A, C3_07690C_A, C3_07800C_A, C3_07820W_A, C4_00230W_A, C4_00290C_A, C4_00460C_A, C4_00490W_A, C4_00530C_A, C4_00610W_A, C4_00640W_A, C4_00690C_A, C4_00700C_A, C4_00740W_A, C4_00750C_A, C4_00800W_A, C4_00810C_A, C4_00880W_A, SMF11,
C4_01120C_A, C4_01130C_A, C4_01240C_A, C4_01500W_A, C4_01560C_A, C4_01580C_A, C4_01620C_A, C4_01800W_A, C4_01820C_A, C4_01930C_A, C4_02080W_A, C4_02090C_A, GPI14, C4_02110W_A, C4_02170C_A, C4_02210W_A, HQD2, C4_02260C_A, C4_02340W_A, SLX4, C4_02770C_A, C4_02820W_A, C4_02850W_A, C4_02880C_A, C4_02930W_A,
C4_03000C_A, MGM1, C4_03040W_A, C4_03140C_A, C4_03150W_A, C4_03170W_A, CPD2, C4_03500C_A, C4_03530W_A, C4_03710C_A, C4_03720C_A, C4_03730C_A, C4_03740W_A, C4_03750C_A, C4_03830W_A, C4_03950C_A, C4_04010W_A, C4_04040W_A, C4_04090C_A, C4_04160W_A, C4_04230W_A, C4_04270W_A, C4_04350W_A, C4_04380C_A, C4_04400C_A,
C4_04500C_A, C4_04520W_A, C4_04560C_A, C4_04620C_A, C4_04720W_A, C4_04810C_A, C4_04920W_A, C4_04930C_A, C4_04990C_A, C4_05000W_A, C4_05010W_A, C4_05200C_A, C4_05230C_A, C4_05260W_A, C4_05330C_A, C4_05350W_A, C4_05400C_A, C4_05440C_A, C4_05590W_A, C4_05650W_A, C4_05800C_A, C4_05870C_A, C4_05900C_A, C4_05970W_A, C4_05980C_A,
C4_06040W_A, C4_06210C_A, C4_06370C_A, CCJ1, C4_06620C_A, C4_06660W_A, C4_06670W_A, C4_06710W_A, C4_06790W_A, C4_06850C_A, SEM1, C4_06910W_A, C4_06940C_A, C4_06950W_A, C4_06960W_A, C4_07000W_A, C4_07020C_A, C4_07060W_A, C4_07140W_A, C4_07150W_A, C4_07160W_A, C5_00130C_A, C5_00230C_A, C5_00250C_A, C5_00260W_A,
C5_00280C_A, C5_00310C_A, C5_00320W_A, C5_00350C_A, C5_00530W_A, C5_00750C_A, C5_00780C_A, C5_00800C_A, SET5, C5_01040W_A, C5_01110W_A, C5_01160C_A, C5_01220W_A, C5_01260W_A, C5_01420W_A, C5_01430C_A, C5_01560C_A, C5_01610W_A, C5_01710C_A, C5_01960C_A, C5_01990W_A, C5_02020C_A, C5_02070C_A, C5_02110W_A, C5_02130W_A,
C5_02280C_A, C5_02330W_A, BUD32, C5_02590C_A, C5_02680W_A, C5_02780W_A, C5_02810W_A, C5_02820C_A, C5_02830W_A, SNU66, RUT1, C5_03260C_A, C5_03470C_A, C5_03480C_A, C5_03510C_A, C5_03520W_A, C5_03630C_A, C5_03640W_A, C5_03670C_A, C5_03690W_A, C5_03700C_A, C5_03770C_A, C5_03800W_A, C5_03870C_A, C5_03880C_A,
C5_03920C_A, C5_03970W_A, C5_04030W_A, CWC25, C5_04120C_A, C5_04170W_A, C5_04350C_A, C5_04840C_A, C5_04910W_A, C5_04990W_A, C5_05180W_A, C5_05340W_A, C5_05350W_A, C5_05460C_A, C6_00120W_A, C6_00230W_A, C6_00290W_A, OCT1, C6_00380C_A, C6_00520W_A, C6_00630W_A, C6_00690W_A, C6_00730W_A, C6_00810C_A, C6_00930C_A,
C6_00940C_A, AEP1, C6_01040C_A, C6_01350W_A, C6_01360W_A, C6_01400W_A, C6_01420C_A, C6_01450C_A, C6_01520W_A, C6_01550C_A, GBU1, C6_01870C_A, C6_01890C_A, C6_01940W_A, C6_02020C_A, C6_02210W_A, C6_02230W_A, C6_02250W_A, C6_02280W_A, C6_02290C_A, C6_02300C_A, C6_02310W_A, C6_02330W_A, C6_02350C_A, C6_02380W_A,
C6_02420W_A, C6_02430W_A, C6_02450W_A, C6_02480W_A, C6_02540C_A, C6_02580W_A, C6_02660C_A, C6_02810C_A, C6_02900C_A, C6_02950C_A, C6_02960W_A, C6_03110C_A, EMF1, C6_03210C_A, C6_03220W_A, C6_03280W_A, C6_03320W_A, C6_03330C_A, C6_03390W_A, C6_03440W_A, C6_03530C_A, C6_03540W_A, C6_03600C_A, C6_03800C_A, C6_04080W_A,
C6_04190C_A, C6_04260C_A, C6_04300W_A, C6_04420W_A, C6_04450W_A, C6_04510C_A, C6_04530C_A, C7_00030W_A, C7_00120W_A, C7_00160C_A, C7_00200W_A, C7_00240W_A, C7_00270W_A, C7_00310C_A, C7_00330C_A, C7_00430W_A, C7_00490C_A, C7_00500W_A, C7_00850W_A, GDA100, C7_00880C_A, C7_00910C_A, KEX1, C7_01010W_A, C7_01030C_A,
C7_01150W_A, C7_01170C_A, C7_01210C_A, C7_01270C_A, C7_01350C_A, FMP28, QCE1, C7_01400C_A, C7_01430C_A, C7_01440W_A, C7_01490W_A, C7_01570C_A, COE2, C7_01610W_A, C7_01680C_A, C7_01880C_A, C7_01910C_A, C7_01950W_A, C7_01990C_A, C7_02000C_A, C7_02010C_A, C7_02080W_A, C7_02110W_A, C7_02160W_A, C7_02190W_A,
C7_02340C_A, C7_02460C_A, C7_02600C_A, C7_02920W_A, C7_02930C_A, C7_03000C_A, C7_03140W_A, C7_03150W_A, C7_03210W_A, C7_03260C_A, C7_03280C_A, C7_03400C_A, C7_03460W_A, C7_03480W_A, C7_03500W_A, C7_03550C_A, C7_03560W_A, C7_03590C_A, C7_03730C_A, C7_03850W_A, C7_03860W_A, C7_03890C_A, C7_03990C_A, C7_04060W_A, C7_04090C_A,
C7_04140C_A, C7_04160W_A, C7_04260W_A, SYF2, CAG1, CAN1, CAN2, CAP1, CAT1, CAT8, CBP1, CCC1, CCC2, CCP1, CCS1, CDA2, CDC15, CDC34, CDC46, CDC60, CDG1, CDR1, CDR2, CEF1, CEK1,
CEK2, CEM1, CFL1, CFL4, CFL5, CHK1, CHR1, CIC1, CIP1, CIS2, CKA1, CKA2, CLN3, CMK1, CNS1, CNT, COI1, COX11, COX17, COX19, CPA1, CPA2, CPP1, CRD2, CRP1,
CRZ2, CR_00040C_A, CR_00090C_A, CR_00270C_A, CR_00310C_A, CR_00380W_A, CR_00430C_A, CR_00460C_A, CR_00490W_A, CR_00660W_A, CR_00670C_A, CR_00810W_A, CR_00910W_A, CR_01020C_A, CR_01220W_A, CR_01410C_A, CR_01420W_A, GPI15, CR_01440C_A, CR_01550C_A, CR_01600C_A, CR_01630C_A, CR_01670W_A, PRP24, CR_01710W_A,
CR_01780W_A, CR_01790C_A, BIO4, BIO3, CR_01950W_A, CR_02030C_A, CR_02060W_A, CR_02120C_A, CR_02420W_A, CR_02430C_A, CR_02440W_A, CR_02460W_A, CR_02470W_A, CR_02570C_A, CR_02590C_A, CR_02700W_A, CR_02890C_A, ATG13, CR_02940C_A, MRP21, CR_02960W_A, CR_02970C_A, CR_03080C_A, CR_03110W_A, CR_03120W_A,
CR_03160W_A, CR_03200C_A, CR_03230W_A, VHT1, CR_03310C_A, CR_03320C_A, CR_03350C_A, CR_03360W_A, CR_03430W_A, CR_03480W_A, CR_03580C_A, CR_03590C_A, CR_03660C_A, CR_03670W_A, CR_03710C_A, CR_03760W_A, CR_03780C_A, CR_03930C_A, CR_03940W_A, CR_03980W_A, CR_04110W_A, CR_04160C_A, CR_04170W_A, CR_04220C_A, CR_04240C_A,
CR_04300W_A, CR_04310C_A, CR_04370W_A, CR_04500C_A, CR_04600W_A, CR_04620C_A, CR_04750W_A, CR_04820W_A, CR_04920W_A, CR_05140W_A, CR_05160C_A, CR_05200C_A, CR_05550C_A, CR_05640C_A, CR_05770W_A, CR_05860W_A, CR_06060W_A, CR_06100C_A, CR_06190C_A, CR_06210C_A, CR_06220C_A, CR_06230W_A, CR_06270W_A, CR_06310W_A, CR_06320C_A,
CR_06330C_A, CR_06500C_A, CR_06510W_A, CR_06550C_A, CR_06570C_A, CR_06630W_A, CR_06680C_A, CR_06770C_A, CR_06790C_A, CR_06840W_A, CR_06970C_A, CR_06980W_A, CR_06990W_A, CR_07030C_A, CR_07080W_A, CR_07140C_A, CR_07160C_A, CR_07170W_A, CR_07200W_A, CR_07250C_A, CR_07310W_A, CR_07340C_A, CR_07470W_A, CR_07480W_A, CR_07500W_A,
CR_07540C_A, FUN30, CR_07670W_A, CR_07680C_A, CR_07740W_A, DBP6, CR_07780W_A, CR_07820W_A, CR_07830C_A, CR_07910C_A, CR_07920W_A, CR_07940W_A, CR_08000C_A, CR_08310C_A, CR_08350W_A, CR_08470W_A, CR_08500W_A, CR_08830W_A, CR_08880C_A, CR_08940W_A, CR_09010C_A, CR_09100C_A, CR_09110C_A, CR_09350C_A, CR_09440C_A,
CR_09530C_A, CR_09610C_A, CR_09640C_A, CR_09660W_A, CR_09700W_A, CR_09740W_A, CR_09800C_A, CR_09830W_A, GNP2, CR_10060W_A, CR_10170C_A, CR_10180W_A, CR_10200W_A, CR_10230W_A, CR_10260W_A, CR_10410C_A, CR_10420W_A, CR_10460W_A, CR_10470C_A, BPL1, CR_10630W_A, CR_10640W_A, CR_10750C_A, CR_10760C_A, CR_10810C_A,
CSA1, CSA2, CSI2, CSM3, CSO99, CSP2, CTA4, CTA7, CTF8, CTN1, CTP1, CTR1, CUP1, CUP9, CWC22, CYC3, CYM1, CYS3, CYS4, CYT2, CZF1, DAC1, DAL1, DAL5, DAL7,
DAL81, DAL9, DAM1, DAO2, DAP2, DBF4, DBP2, DBP3, DBP7, DBP8, DBR1, DCK1, DCR1, DDI1, DED1, DEF1, DEM1, DFR1, DIM1, DIP2, DIP5, DLD1, DLD2, DLH1, DNA2,
DOA4, DOT4, DOT6, DPB2, DQD1, DRE2, DRS1, DTD2, DUR1,2, DUR3, DUR4, DUS4, EBP1, EBP7, ECE1, ECM1, ECM15, ECM17, ECM18, ECM3, ECM331, ECM42, EHD3, EHT1, ELF1,
ELP3, EMC9, ENA2, ENP1, ENP2, ERB1, ERF1, ERV1, ESA1, EXG2, EXO1, FAA2, FAA2-1, FAD2, FAD3, FAL1, FAT1, FAV1, FCA1, FCY21, FCY23, FCY24, FDH1, FDH3, FET31,
FET33, FET99, FGR10, FGR13, FGR23, FGR27, FGR50, FGR51, FHL1, FLO9, FMO2, FMP45, FOX3, FRE10, FRE3, FRE30, FRE7, FRE9, FRP1, FRP2, FRP5, FTH1, FTH2, FTR1, FTR2,
FUN31, FUR1, FUR4, FYV5, FZO1, GAL10, GAL102, GAL7, GAP1, GAP2, GAP5, GAP6, GAR1, GAT1, GCA1, GCA2, GCD2, GCN4, GCS1, GCY1, GDA1, GDH2, GDH3, GEF2, GIN1,
GIS2, GIT1, GIT4, GLG2, GLN1, GLN4, GLR1, GLY1, GNP1, GNP3, GOR1, GPD1, GPD2, GPM1, GPX1, GRE2, GRE3, GRF10, GRR1, GST1, GST2, GTT11, GTT12, GTT13, GUA1,
GUK1, GUT1, GUT2, GYP5, GZF3, HAM1, HAP3, HAP41, HAP43, HAS1, HBR2, HBR3, HCA4, HCM1, HDA1, HEM3, HEX1, HEX3, HGH1, HGT1, HGT10, HGT12, HGT14, HGT16, HGT17,
HGT19, HGT2, HGT6, HGT7, HGT8, HGT9, HHF1, HHF22, HHT1, HHT2, HIP1, HIS1, HIS3, HIS4, HIS5, HIS7, HMT1, HMX1, HNM1, HNM4, HNT2, HOL2, HOM2, HOM3, HPC2,
HPD1, HPT1, HRQ2, HRR25, HRT1, HSP12, HSP30, HSP31, HST1, HSX11, HTA1, HTB1, HWP1, HWP2, HXT5, HYR1, HYS2, ICL1, IDP2, IFD3, IFD6, IFE2, IFF11, IFF3, IFF8,
IFF9, IFG3, IFH1, IFK2, IFM1, IFM3, IFR1, IFR2, IHD1, IHD2, ILS1, ILV2, IME2, IMH3, IMP4, INO1, INO2, IPL1, IPT1, IRA2, ISA2, ISU1, ISW2, JEN1, JEN2,
JIP5, KAR4, KCS1, KIN3, KIP4, KRE30, KRE6, KRR1, KTI11, KTI12, LAC1, LAS1, LEA1, LEU3, LEU4, LEU42, LHP1, LIG1, LTV1, LYS1, LYS12, LYS143, LYS2, LYS22, LYS4,
LYS9, MAC1, MAK16, MAK21, MAK5, MAL31, MAS1, MBF1, MCD1, MCM2, MCM3, MDJ2, MDL2, MDN1, MEF2, MEP1, MEP2, MES1, MET1, MET10, MET13, MET14, MET2, MET28, MET3,
MET4, MEU1, MFALPHA, MIS12, MLS1, MLT1, MNN1, MNN13, MNN14, MNN2, MNN23, MNN24, MNT2, MNT4, MOB1, MOH1, MPP10, MRF1, MRPL40, MRR1, MRS2, MRS4, MRT4, MRV2, MSS116,
MSS51, MSU1, MTG1, MTG2, MTLA2, MTLALPHA1, MTM1, MTO1, MTR2, MUP1, MXR1, NAG1, NAG3, NAG4, NAM7, NAN1, NAP1, NAR1, NAT2, NAT4, NBP35, NCE103, NCS2, NDT80, NEP1,
NGT1, NHP2, NIP7, NMA111, NMD3, NMD5, NOC2, NOC4, NOG1, NOG2, NOP1, NOP10, NOP13, NOP14, NOP15, NOP4, NOP5, NOP6, NOP8, NPL3, NSA1, NSA2, NTG1, NTH1, NUF2,
NUP, NUP85, OAC1, OFD1, OGG1, OLE2, OPT1, OPT2, OPT3, OPT4, OPT7, OPT8, OPY2, OYE2, OYE22, OYE23, OYE32, PAM18, PAN6, PAPALPHA, PBR1, PBS2, PCK1, PCL2, PCL5,
PDC12, PDE2, PDK2, PDR17, PDS5, PEA2, PEL1, PES1, PET100, PET127, PEX4, PEX5, PGA10, PGA12, PGA13, PGA14, PGA15, PGA22, PGA27, PGA28, PGA32, PGA34, PGA52, PGA55, PGA56,
PGA6, PGA7, PHHB, PHO100, PHO15, PHO91, PHR1, PIF1, PIM1, PLB1, PLB3, POL1, POL30, POL5, POL93, POP3, POP4, POX18, PRB1, PRI2, PRN1, PRN3, PRN4, PRO1, PRO2,
PRP22, PRP3, PRP45, PRP5, PRS1, PRS5, PRX1, PSF3, PSO2, PST2, PTC2, PTC8, PTH2, PTP1, PTR22, PUS4, PUS7, PUT1, PUT2, PUT4, PWP1, PWP2, PYC2, PZF1, QDR1,
QDR2, QDR3, RAC1, RAD16, RAD18, RAD32, RAD51, RAD53, RAS2, RAT1, RAX1, RBR1, RBR2, RBT4, RBT5, RBT7, RCH1, RCL1, REI1, REX2, REX3, RFC4, RFG1, RFX1, RFX2,
RGS2, RHD2, RHR2, RIA1, RIB1, RIB3, RIM2, RIM8, RIM9, RIO2, RIT1, RIX7, RKI1, RLI1, RLM1, RLP24, RME1, RMP1, RMS1, RMT2, RNH1, RNR1, RNR21, RNR22, RNR3,
RNY11, ROA1, ROD1, RPA12, RPA135, RPA190, RPA34, RPB11, RPB8, RPC10, RPC11, RPC19, RPC31, RPC40, RPC53, RPD3, RPF1, RPF2, RPL10, RPL7, RPL82, RPN4, RPO26, RPO41, RPP1,
RPR2, RPS27, RPS27A, RRN11, RRN3, RRP15, RRP42, RRP6, RRP8, RRP9, RRS1, RSM22, RSN1, RTA3, SAM4, SAP10, SAP2, SAP99, SAS10, SCH9, SCO1, SCW4, SDA1, SDH1, SDH4,
SEC14, SEC2, SEF1, SEF2, SEN2, SEO1, SER1, SER33, SET6, SFC1, SFL1, SFL2, SFU1, SGD1, SGE1, SGO1, SHY1, SIK1, SIM1, SIR2, SIT1, SKN7, SLN1, SLU7, SMC4,
SMC6, SMF12, SMF3, SMM1, SNM1, SNQ2, SNZ1, SOD3, SOD4, SOF1, SOK1, SPA2, SPB1, SPB4, SPC34, SPE1, SPE3, SPL1, SPO72, SPR1, SPR3, SRP40, SSF1, SSK1, SST2,
SSU1, SSU72, SSY1, STD1, STE23, STE3, STP1, STR2, SUA71, SUA72, SUC1, SUI3, SUL2, SUR2, SUT1, SUV3, SYG1, SYN8, TAZ1, TBF1, TBP1, TCC1, TEC1, TES1, TFB3,
THG1, THI20, THI4, THI6, THR1, THR4, TIF11, TIF34, TIF5, TIM23, TIM44, TIM8, TNA1, TOK1, TOM1, TOM20, TOM7, TOP1, TOP2, TOS4, TPK1, TPO2, TPO3, TPO4, TPT1,
TRM2, TRM9, TRP2, TRP3, TRP5, TRR1, TRY2, TRY3, TRY4, TRY6, TSA1, TSA1B, TSR1, TSR2, TTR1, TYR1, UBC8, UBI3, UBI4, UBP1, UBR1, UCF1, UGA1, UGA11, UGA3,
UGA32, UGA4, UGT51C1, ULP1, UME6, URA2, URA4, URA7, URK1, UTP13, UTP15, UTP18, UTP20, UTP21, UTP22, UTP4, UTP5, UTP8, UTP9, VAS1, VPS21, VPS70, WAR1, WH11, WOR4,
WSC2, XUT1, YBL053, YCF1, YCS4, YHB1, YHB4, YHB5, YHM1, YIM1, YMC1, YMC2, YMX6, YOR1, YOX1, YPD1, YTA6, YTM1, YVH1, ZCF1, ZCF10, ZCF13, ZCF15, ZCF17, ZCF20,
ZCF21, ZCF22, ZCF25, ZCF26, ZCF28, ZCF3, ZCF30, ZCF35, ZCF38, ZCF39, ZCF4, ZCF5, ZCF6, ZFU2, ZNC1, ZPR1, tE(UUC)1, tF(GAA)4, tS(GCU)1, tS(GCU)2

RNA-seq analysis - WT vs TF Deletion (indirect evidence; PMID 28877970). Strain SC5314. Condition: Grown in YPD media at 37 °C in a shaking incubator at 150 rpm. Stock cultures were preserved in 35% glycerol and maintained at −80 °C. Butyric acid  was added to freshly relaunched overnight cultures, diluted down to an optical density at 600 nm of 0.1. Transcription factor gene deletion. Genes positively regulated (346):
AAH1, ACO1, AGP2, AHA1, AHP1, AHR1, ALO1, ALS2, ALS4, AOX2, APE2, ARO3, ARO4, ARR3, ATC1, BAT21, BIO2, BMT4, C1_00310W_A, C1_00510W_A, C1_00530C_A, C1_01360C_A, C1_02500W_A, C1_02850W_A, C1_02970W_A,
SIP3, C1_03510C_A, C1_03750W_A, C1_04700C_A, C1_04860W_A, C1_05800C_A, C1_05950C_A, C1_06660W_A, C1_06870C_A, C1_07780W_A, C1_07990C_A, C1_08040W_A, NUO4, C1_08470W_A, C1_08490W_A, C1_08780W_A, C1_08900W_A, C1_09520C_A, C1_09740C_A, C1_10110W_A, C1_10820C_A, C1_11270W_A, C1_11280W_A, C1_11920W_A, C1_12240C_A,
C1_12910W_A, ATG12, C1_14470W_A, C1_14550C_A, C1_14560C_A, C1_14630C_A, C2_00360C_A, C2_00400C_A, C2_00600C_A, C2_00650W_A, C2_00740C_A, C2_00770W_A, C2_01530C_A, C2_01630W_A, C2_02920W_A, C2_02960C_A, C2_03530W_A, MNN42, CWR1, C2_04850C_A, C2_06430C_A, C2_06570C_A, C2_06800C_A, C2_06890C_A, ZTA1,
